Becker Muscular Dystrophy
Organism: Homo sapiens
Source: DisGeNet, disease

Members (5):
CCL2, CD4, DMD, POSTN, TGFB1